# L-Arginyl-tRNA(Arg) <=> Protein-L-arginine
KEGG reaction R00167

## Equation
L-Arginyl-tRNA(Arg) <=> Protein-L-arginine

## Compounds
  Protein-L-arginine (C00613, C7H13N5O2R2)
  L-Arginyl-tRNA(Arg) (C02163, C21H33N9O11PR(C5H8O6PR)n)

## Comment
  incomplete reaction
